Relations of Homo sapiens SLC17A5 in Recon X, through Pathway Commons
The pairs below are inferred automatically from reactions and complexes. Any citations are for those, not for the pair itself.

SLC17A5 catalyses a step that follows the step catalysed by AKR1A1 [PMID 1748675, 2768261, 10581036]; BCKDHB [PMID 2768261, 10581036, 11522391, 12192086]; GALNS [PMID 39554, 1755850, 1794986, 1953646, 2111707, 2768261 and 8 more]; GLB1 [PMID 39554, 1634229, 1755850, 1756715, 1794986, 1953646 and 19 more]; GUSB [PMID 2768261, 3468507, 3924735, 3987656, 10191290, 10581036 and 3 more]; IDUA [PMID 1946389, 2470345, 2768261, 9852127, 10581036]; KL [PMID 2768261, 10191290, 10581036, 10690708, 11087858, 11818531]; MIOX [PMID 2768261, 10581036, 15504367]; NEU1 [PMID 39554, 1634229, 1755850, 1756715, 1794986, 1953646 and 19 more]; NEU2 [PMID 2768261, 10191093, 10581036]; NEU4 [PMID 1634229, 1756715, 2768261, 3136930, 8370580, 8591035 and 9 more]; TMEM91 [PMID 2768261, 10581036, 11522391, 12192086].
SLC17A5 catalyses a step that precedes the step catalysed by AKR1A1 [PMID 1748675, 2768261, 10581036]; BCKDHB [PMID 2768261, 10581036, 11522391, 12192086]; CMAS [PMID 2768261, 9689047, 10581036]; GUSB [PMID 2768261, 10191290, 10581036, 10690708, 11087858, 11818531]; KL [PMID 2768261, 10191290, 10581036, 10690708, 11087858, 11818531]; TMEM91 [PMID 2768261, 10581036, 11522391, 12192086].
SLC17A5 controls transport of the chemical D-glucuronate [PMID 2768261, 10581036]; N-acetylneuraminate [PMID 2768261, 10581036, 10947946, 11751519]; aldehydo-L-iduronate [PMID 2768261, 9852127, 10581036].